# macrolactin polyketide synthase MlnD
KEGG ortholog K25844
Symbol: mlnD
